PIK3R3 (Homo sapiens): relations recorded in PhosphoSitePlus

PIK3R3 has its phosphorylation controlled by INSR [PMID 7542745, 18180459, 22322096, 23882028].